Metamizole Drug Metabolism (SMP0130940, PW132608)

Organism: Homo sapiens
Category: Metabolite Pathway / Metabolic

Description
Metamizole is a drug that is not metabolized by the human body as determined by current research and biotransformer analysis. Metamizole passes through the liver and is then excreted from the body mainly through the kidney.

Proteins
Solute carrier organic anion transporter family member 1B1 (SLCO1B1, Q9Y6L6)

Compounds and other labels in the diagram
Liver

References
PMID 29126136, PMID 10358072, PMID 10601278, PMID 10644574